MKK1/2 (Mitogen-activated protein kinase kinase1/2)
Signalling relations curated in SPIKE. Organism: Homo sapiens.

Family with members: MAP2K1, MAP2K2
Upstream: RAF1 activates (+) MKK1/2 by phosphorylation, acting on MAP2K1 [Gardner 1993, PMID 8394352] [Papin 1995, PMID 7731720] [Zhu 2005, PMID 16093354] [Wu 1996, PMID 8621729] [Cha 2001, PMID 11604401] [Alessi 1994, PMID 8157000]
Upstream: RAF activates (+) MKK1/2 by phosphorylation [Kyriakis 1992, PMID 1322500] [Zheng 1994, PMID 8131746] [Huang 1993, PMID 8248196]
Downstream: MKK1/2 activates (+) ERK by phosphorylation. Phosphorylation on Thr185 and Tyr187 [Payne 1991, PMID 1849075] [Chung 2006, PMID 17053865] [Crews 1992, PMID 1381507]